MNXR103193: Proline betaine transport in via ABC system

Reaction: L-proline betaine (MNXM18941) [side 1] + H(+) (MNXM1) [side 1] + ADP (MNXM40333) [side 1] + phosphate (MNXM9) [side 1] = L-proline betaine (MNXM18941) [side 2] + ATP (MNXM3) [side 1] + H2O (WATER) [side 1]
Mass and charge balanced. Transport between compartments.
Compounds:
- L-proline betaine (MNXM18941; chebi:35280), C7H13NO2, charge 0, SMILES C[N+]1(C)CCC[C@H]1C(=O)[O-]
- H(+) (MNXM1; mnx:PROTON), H, charge 1, SMILES [H+]
- ADP (MNXM40333; chebi:456216), C10H12N5O10P2, charge -3, SMILES NC1=NC=NC2=C1N=CN2[C@@H]1O[C@H](COP(=O)([O-])OP(=O)([O-])[O-])[C@@H](O)[C@H]1O
- phosphate (MNXM9; chebi:43474), HO4P, charge -2, SMILES [H]OP(=O)([O-])[O-]
- ATP (MNXM3; chebi:30616), C10H12N5O13P3, charge -4, SMILES NC1=NC=NC2=C1N=CN2[C@@H]1O[C@H](COP(=O)([O-])OP(=O)([O-])OP(=O)([O-])[O-])[C@@H](O)[C@H]1O
- H2O (WATER; mnx:WATER), H2O, charge 0, SMILES [H]O[H]
EC numbers: 3.6.3.32 (Transferred entry: 7.6.2.9); 7.6.2.9 (ABC-type quaternary amine transporter)

The same reaction in each source database:
- BiGG PROLBabc (Proline betaine transport in via ABC system): ADP C10H12N5O10P2 [cytosol] + H+ [cytosol] + Phosphate [cytosol] + Proline betaine C7H13NO2 [cytosol] = ATP C10H12N5O13P3 [cytosol] + H2O H2O [cytosol] + Proline betaine C7H13NO2 [extracellular]
- MetaCyc TRANS-RXN-324: L-proline betaine [outside] + ATP [inside] + H2O [inside] => L-proline betaine [inside] + ADP [inside] + phosphate [inside] + H+ [inside]
- ModelSEED rxn10073 (proline betaine transport in via ABC system; PROLBabc): H2O [inside] + ATP [inside] + Stachydrine [outside] = ADP [inside] + Phosphate [inside] + H+ [inside] + Stachydrine [inside]
